Diamide
Bos taurus, Comparative Toxicogenomics Database, MeSH D003958

Diamide results in increased glutathionylation of protein:
- ITPR1 (PMID 21148766)

Interactions in context:
- [Buthionine Sulfoximine results in decreased activity of GCLC protein] promotes the reaction [Diamide affects the abundance of Calcium] (PMID 21148766)
- [Carmustine results in decreased activity of GSR protein] promotes the reaction [Diamide affects the abundance of Calcium] (PMID 21148766)
- [2-aminoethoxydiphenyl borate results in decreased activity of ITPR1 protein] which affects the susceptibility to Diamide (PMID 21148766)
